Organism: Homo sapiens
Source: PhosphoSitePlus disease-associated sites

Proteins with decreased modification (2):
- NLGN4X (neuroligin 4 X-linked): T707-p decreased (phosphorylation of this site is eliminated in individuals carrying the autism-associated mutation R704C); PMID 25675530
- FMR1 (fragile X messenger ribonucleoprotein 1): S500-p decreased (reduction of phosphorylated FMR1 in superior frontal cortex in children and adults with autism, a reduction also seen in Brodman area in adults, but not in children); PMID 24180586

Proteins with other changes (1):
- UBE3A (ubiquitin protein ligase E3A): T485-p mutation of site; PMID 26255772

Disease: ASD autism spectrum
